# Mitochondrion outer membrane
Organism: Homo sapiens
Source: TopDB, membrane

Members (32):
ATAD1, BAK1, BCL2, BNIP3, CISD1, CPT1A, CPT1C, CYB5B, EXD2, FIS1, GDAP1, KMO, LETMD1, MAOA, MAOB, MAVS, MFN2, MIEF1, MTARC1, MUL1, PGAM5, PINK1, RHOT1, RHOT2, RNF185, SNN, SYNJ2BP, TOMM22, TOMM40, TOMM7, USP30, VDAC1